iECUMN_1333: Tyrosine metabolism
Organism: Escherichia coli UMN026
1 reaction and 1 gene.

1. 2-oxo-hept-3-ene-1,7-dioate hydratase (OHEDH), EC 4.2.1.-
   2-Oxohept-3-ene-1,7-dioate + H2O => 2,4-Dihydroxyhept-2-enedioate  (cytosol)
   Genes: hpaH
   KEGG R04132; MetaNetX MNXR143260